Role of vitamin D and vitamin D receptor (VDR) in regulating nitric oxide (NO) bioavailability
Vitamin D and Endothelial Function. Do-Houn Kim, et al. Nutrients. 2020 Feb;12(2):575. PMC7071424, F2

Role of vitamin D and vitamin D receptor (VDR) in regulating nitric oxide (NO) bioavailability. Ligand-bound VDR plays an important role in regulating NO synthesis via alterations in eNOS activity. Activation of plasma membrane VDR upregulates the activity of endothelial NO synthase (eNOS), a calcium dependent enzyme, by upregulating the formation of intracellular second messengers including adenylyl cyclase (AC), diacylglycerol (DAG) and inositol trisphosphate (IP3), which in turn result in calcium influx through the voltage-sensitive calcium channel (VSCC) in the plasma membrane and the sarcoplasmic reticulum and through the ip3 receptor/calcium channel (IP3CC) in the sarcoplasmic reticulum. The increased intracellular calcium concentrations facilitate the calcium-calmodulin (CaM) pathway to activate eNOS. In addition, plasma membrane VDR triggers eNOS activation through phosphorylation of serine-1779 (human serine 1177) on eNOS by activating the phosphoinositide 3-kinase (PI3K)/ protein kinase b (Akt) pathway. Furthermore, genetic action of vitamin D via the nuclear VDR promotes eNOS expression, which synthesizes NO from L-arginine, and suppresses arginase-2 (AG2) expression, which inhibits eNOS activity by hydrolyzing the substrate for NO synthesis (arginine) to ornithine and urea. Increased NO production promotes angiogenesis by upregulating gene expression of matrix metalloproteinase 2 (MMP-2) which improves endothelial cell (EC) migration and proliferation capacity. In addition, NO mediates angiogenetic activity of the cell via upregulation of vascular endothelial growth factor (VEGF) and fibroblast growth factor (FGF) and suppression of the angiogenesis inhibitor, angiostatin.
